Organism: Homo sapiens

Regulation collected from pathway and interaction resources:
- AR (Androgen receptor) regulates transcription of [this gene product] [HTRIdb; PMID 20610535]
- ETS1 (Protein C-ets-1) regulates transcription of [this gene product] [JASPAR, PAZAR, DoRothEA confidence C; PMID 20019798]
- SMARCA4 (SWI/SNF-related matrix-associated actin-dependent regulator of chromatin subfamily A member 4) regulates transcription of [this gene product] [PAZAR; PMID 19505939]
- Small molecules without a cited paper, each acts on [this gene product]: 30323 [CancerDrugsDB]
- Binding partners, no direction known: STRAP [HINT, HuRI; PMID 33961781]

Intercellular roles and location: intracellular

Target: SZRD1
Identifier: Q7Z422
Protein name: SUZ RNA-binding domain-containing